phenylalanine degradation

Organism: Saccharomyces cerevisiae S288C
Source: YeastPathways SGD 22.5

Reaction steps:
1. L-phenylalanine + 2-oxoglutarate <=> keto-phenylpyruvate + L-glutamate (EC 2.6.1.1, 2.6.1.57, 2.6.1.27; RXN-10814)
   enzyme: L-phenylalanine:2-oxoglutarate aminotransferase, encoded by ARO8 (YGL202W); cofactors: pyridoxal 5'-phosphate; evidence: experimental, PMID 9491082
2. L-phenylalanine + pyruvate <=> keto-phenylpyruvate + L-alanine (EC 2.6.1.58; 2.6.1.58-RXN)
   enzyme: L-phenylalanine:pyruvate aminotransferase, encoded by ARO9 (YHR137W); evidence: experimental, PMID 6763508
3. H+ + keto-phenylpyruvate => CO2 + phenylacetaldehyde (EC 4.1.1.43; PHENYLPYRUVATE-DECARBOXYLASE-RXN)
   enzyme: phenylpyruvate carboxy-lyase, encoded by PDC6 (YGR087C), PDC5 (YLR134W), PDC1 (YLR044C); evidence: experimental, PMID 12499363
   enzyme: phenylpyruvate carboxy-lyase, encoded by ARO10 (YDR380W); evidence: experimental, PMID 12499363. Note: Dickinson et al have shown that any one of the family of decarboxylase-like enzymes encoded by PDC1, PDC5, PDC6 or ARO10 can catalyze the decarboxylation step in amino acid catabolism (decarboxylation of the deaminated amino acid into an aldehyde) in the yeast Saccharomyces cerevisiae [PMID 12499363]. However, Recent work showd that ARA10 is the primary 2-oxo decarboxylase involved in the decarboxylation of L-phenylalanine, L-leucine and L-methionine [PMID 15933030].
   follows step 1
4. reaction without a stored equation (RXN3O-163)

Genes (13): ARO8, ARO9, PDC6, PDC5, PDC1, ARO10, ADH1, ADH2, ADH3, ADH4, ADH5, SFA1, HIS5

Identifier: PWY3O-4115
Synonyms: phe degradation; Ehrlich pathway; fusel alcohol biosynthesis; phenylethanol biosynthesis
Pathway class: L-phenylalanine Degradation
Evidence: experimental
References: PMID 12499363, 9491082, 9491083, 12902239, 15933030

Summary:
While Saccharomyces cerevisiae can use most amino acids as their sole nitrogen source, they can only use a few amino acids as a carbon source to support growth. This is in contrast to most eukaryotes and some fungi, which can metabolize amino acids completely, utilizing them as sole sources of carbon and nitrogen. S. cerevisiae degrade the aromatic amino acids (phenylalanine, tyrosine, and tryptophan) and the branched-chain amino acids (valine, leucine, and iso-leucine) via the Ehrlich pathway [PMID 10989420]. This pathway is comprised of the following steps: 1) deamination of the amino acid to the corresponding alpha-keto acid; 2) decarboxylation of the resulting alpha-keto acid to the respective aldehyde; and, 3) reduction of the aldehyde to form the corresponding long chain or complex alcohol, known as a fusel alcohol or fusel oil [PMID 10989420]. Fusel alcohols are important flavor and aroma compounds in yeast-fermented food products and beverages (as reported in [PMID 9546164]. 

Aro10p appears to be the primary decarboxylase catalyzing the second step in phenylalanine degradation [PMID 12902239, 15933030]. Although Vulrahan et. al. (2003) [PMID 12902239] found that THI3 does not encode an active phenylpyruvate decarboxylase, they found Thi3p was required in conjunction with one of the pyruvate decarboxylases Pdc1p, Pdc5p or Pdc6p for the ARO10-independent decarboxylase activity. The main uptake systems for utilizing aromatic amino acids appear to be Gap1p, a general amino acid permease, and Wap1p, an inducible amino acid permease with wide substrate specificity [PMID 10207060]
